EC 2.3.1.179: beta-ketoacyl-[acyl-carrier-protein] synthase II (BRENDA) (part 2 of 2)
Reaction: a (Z)-hexadec-11-enoyl-[acyl-carrier protein] + a malonyl-[acyl-carrier protein] = a (Z)-3-oxooctadec-13-enoyl-[acyl-carrier protein] + CO2 + an [acyl-carrier protein]

Lewis, R.A.; Nunns, L.; Thirlway, J.; Carroll, K.; Smith, C.P.; Micklefield, J. Active site modification of the beta-ketoacyl-ACP synthase FabF3 of Streptomyces coelicolor affects the fatty acid chain length of the CDA lipopeptides (2011), Chem. Commun. (Camb. ), 47, 1860-1862.
Organisms: Streptomyces coelicolor
Function: physiological function (encoded in the gene cluster required for biosynthesis of the calcium dependent antibiotics)
Variants: F107I (less efficient than wild type protein); F107L (less efficient than wild type protein); F107S (suggested that the Ser residue has less significant effects than the Ile and Leu mutations)
Cloning: expressed in Escherichia coli BL21(DE3)
Names used: beta-ketoacyl-ACP synthase FabF3 (KAS-II homologue)

Feng, Z.; Chakraborty, D.; Dewell, S.B.; Reddy, B.V.; Brady, S.F. Environmental DNA-encoded antibiotics fasamycins A and B inhibit FabF in type II fatty acid biosynthesis (2012), J. Am. Chem. Soc., 134, 2981-2987.
Organisms: Enterococcus faecalis, Enterococcus faecalis OG1RF, Staphylococcus aureus
Inhibitors (-): fasamycin A [Enterococcus faecalis, Staphylococcus aureus]; fasamycin B [Enterococcus faecalis, Staphylococcus aureus]
Cloning: overexpressed in Enterococcus faecalis [Enterococcus faecalis]
Names used: FabF of type II fatty acid biosynthesis [Staphylococcus aureus, Enterococcus faecalis]

Ramli, U.; Embi, M.; Omar, O.; Sambanthamurthi, R. Biochemical studies and purification of oil palm (Elaeis guineensis Jacq.) beta-ketoacyl-acyl-carrier-protein (ACP) synthase (KAS) II enzyme (2012), J. Oil Palm Res., 24, 1432-1441.
Organisms: Elaeis guineensis, Elaeis guineensis Jacq.
Metals and ions: Mn2+ (divatent cations such Mn neutralize inhibition by EDTA) [Elaeis guineensis]
Inhibitors (-): EDTA [Elaeis guineensis]
Purification: to homogeneity (>9000-fold purification), ion exchange chromatography (CM-Sepharose, HR-DEAE), hydroxyapatite and affinity chromatography (ACP-Sepharose) [Elaeis guineensis]
Names used: beta-ketoacyl-acyl-carrier-protein synthase II [Elaeis guineensis]

Wei, Q.; Li, J.; Zhang, L.; Wu, P.; Chen, Y.; Li, M.; Jiang, H.; Wu, G. Cloning and characterization of a beta-ketoacyl-acyl carrier protein synthase II from Jatropha curcas (2012), J. Plant Physiol., 169, 816-824.
Organisms: Jatropha curcas
Protein: Q000L2
Expression: up-regulated (during seed maturation)
Cloning: expressed in Arabidopsis thaliana
Names used: beta-ketoacyl-acyl carrier protein synthase II

Teh, O.K.; Ramli, U.S. Characterization of a KCS-like KASII from Jessenia bataua that elongates saturated and monounsaturated stearic acids in Arabidopsis thaliana (2011), Mol. Biotechnol., 48, 97-108.
Organisms: Oenocarpus bataua
Protein: syn. Jessenia bataua
Cloning: His-tagged protein expressed in Escherichia coli is insoluble and not functional, GFP fusion protein expressed in Arabidopsis thaliana, Arabidopsis plants expressing GFP fusions have elevated levels of arachidic acid (C20:0) and erucic acid (C22:1) at the expense of stearic acid (C18:0) and oleic acid (C18:1)
Names used: beta-ketoacyl ACP-synthase II

Baum, B.; Lecker, L.S.; Zoltner, M.; Jaenicke, E.; Schnell, R.; Hunter, W.N.; Brenk, R. Structures of Pseudomonas aeruginosa beta-ketoacyl-(acyl-carrier-protein) synthase II (FabF) and a C164Q mutant provide templates for antibacterial drug discovery and identify a buried potassium ion and a ligand-binding site that is an artefact of the crysta (2015), Acta Crystallogr. Sect. F, 71, 1020-1026.
Organisms: Pseudomonas aeruginosa
Protein: fabF1 (G3XDA2)
Inhibitors (-): 3-(benzoylamino)-2-hydroxybenzoic acid binds outside the active site of the enzyme, binding structure with wild-type and C164Q mutant enzymes, overview. Access to the depths of the active site of the PaFabF apoenzyme is restricted by the conformations of Phe230 and Phe400. 3-(benzoylamino)-2-hydroxybenzoic acid/Mg2+ ion pair selectively binds into and perhaps contributes to the formation of a stable binding site on the surface of the enzyme distant from the active site, from which it is likely to be occluded by steric hindrance; platensimycin a natural product inhibitor
Function: metabolism the enzyme is involved in fatty-acid biosynthesis; active site structure of wild-type and mutant enzymes, ligand binding structures, overview; physiological function the enzyme is involved in fatty-acid biosynthesis
Variants: C164Q site-directed mutagenesis, a mutant in which the binding site is altered to resemble the substrate-bound state
Subunits: dimer
Molecular weight: 55000 recombinant enzyme, gel filtration
Crystal structure: purified recombinant free wild-type enzyme, and mutant C164Q enzyme, free or in complex with 3-(benzoylamino)-2-hydroxybenzoic acid, mixing of 0.001 ml of 20 mg/ml protein in 25 mM Tris-HCl, pH 7.5, 150 mM NaCl, with 0.001 ml reservoir solution containing 0.2 M MgCl2, 0.1 M Tris-HCl, pH 7.0, 10% w/v PEG 8000 for the wild-type enzyme, or 0.001 ml of 20 mg/ml protein in 50 mM Na2HPO4, pH 7.8, 150 mM NaCl, 10% v/v glycerol, and 0.5 mM DTT with 0.001 ml of reservoir consisting of 0.2 M NH4HCO2, 25% w/v PEG 3350 for the mutant enzyme, equilibration against 0.06 ml reservoir solution, at 20°C, X-ray diffraction structure determination and analysis at 1.67-2.46 A resolution, molecular replacement
Cloning: gene fabF, recombinant wild-type and mutant N-terminally His6-tagged enzyme expressions from vector pNIC28-Bsa4 including a TEV cleavage site in Escherichia coli strain BL21(DE3)pLysS
Purification: recombinant N-terminally His6-tagged wild-type and mutant enzymes from Escherichia coli strain BL21(DE3)pLysS by nickel affinit chromatography, tag cleavage through TEV, dialysis, and gel filtration
Application: drug development the enzyme is an antibiotic target in Gram-positive bacteria and might also be a target in Gram-negative bacteria
Names used: 3-oxoacyl-ACP synthase II; beta-ketoacyl-(acyl-carrier-protein) synthase II; FabF

Wang, E.; Chinni, S.; Bhore, S.J. Three-dimensional (3D) structure prediction of the American and African oil-palms beta-ketoacyl-[ACP] synthase-II protein by comparative modelling (2014), Bioinformation, 10, 130-137.
Organisms: Elaeis guineensis, Elaeis oleifera
Protein: Q9M604 [Elaeis guineensis]; KAS-II (C3W5I8) [Elaeis oleifera]
Function: enzyme three-dimensional structure determination, molecular dynamics simulation, and comparison with the enzyme structure of Elaeis guineensis KASII, as well as with Streptococcus pneumonia KASII and Brucella melitensis KASII structures, molecular homology modelling, overview. Active sites of EoKASII are Cys316, His453, and His489 [Elaeis oleifera]; enzyme three-dimensional structure determination, molecular dynamics simulation, and comparison with the enzyme structure of Elaeis oleifera KASII, as well as with Streptococcus pneumonia KASII and Brucella melitensis KASII structures, molecular homology modelling, overview. Active site residues of EgKASII are Cys316, His456, and His492 [Elaeis guineensis]
Names used: beta-ketoacyl-[ACP] synthase II [Elaeis guineensis]; beta-ketoacyl-[ACP] synthase-II [Elaeis oleifera]; KASII [Elaeis guineensis, Elaeis oleifera]

Wang, Y.; Ma, S. Recent advances in inhibitors of bacterial fatty acid synthesis type II (FASII) system enzymes as potential antibacterial agents (2013), ChemMedChem, 8, 1589-1608.
Organisms: Enterococcus faecalis, Haemophilus influenzae, Staphylococcus aureus
Reaction and mechanism: a (Z)-hexadec-9-enoyl-[acyl-carrier protein] + a malonyl-[acyl-carrier protein] = a (Z)-3-oxooctadec-11-enoyl-[acyl-carrier protein] + CO2 + an [acyl-carrier protein] (the enzyme catalyzes the Claisen condensation reaction by a ping-pong mechanism) [Enterococcus faecalis]
Inhibitors (-): 1,3-dichloro-7-(2,4-dihydroxy-6-methylphenyl)-2,4,6,9-tetrahydroxy-12,12-dimethyltetracen-5(12H)-one (i.e. fasamycin B) [Enterococcus faecalis]; 1-chloro-7-(2,4-dihydroxy-6-methylphenyl)-2,4,6,9-tetrahydroxy-12,12-dimethyltetracen-5(12H)-one (i.e. fasamycin A) [Enterococcus faecalis]; 2-[(2R)-4-ethyl-3-hydroxy-2-[(1E)-2-methylbuta-1,3-dien-1-yl]-5-oxo-2,5-dihydrothiophen-2-yl]acetamide [Enterococcus faecalis]; 5-chloro-2-(2,4-dichlorophenoxy)phenol (Triclosan) [Haemophilus influenzae, Staphylococcus aureus]; cerulenin (originally isolated from the fungus Cephalosporium caerulensand, an irreversible inhibitor of FabF) [Enterococcus faecalis, Haemophilus influenzae, Staphylococcus aureus]; fasamycin A [Staphylococcus aureus]; fasamycin B [Staphylococcus aureus]; inhibitors of bacterial FASII can act as potential antibacterial agents, structure-activity relationships of the inhibitors that mainly target beta-ketoacyl-ACP synthase, beta-ketoacyl-ACP reductase, beta-hydroxyacyl-ACP dehydratase, and enoyl-ACP reductase, overview. Screening of phomalenic acids for enzyme inhibition [Enterococcus faecalis, Haemophilus influenzae, Staphylococcus aureus]; phomallenic acid C [Haemophilus influenzae, Staphylococcus aureus]; platencin A1 (also active against FabH, EC 2.3.1.180) [Enterococcus faecalis, Haemophilus influenzae, Staphylococcus aureus]; thiolactomycin [Enterococcus faecalis, Haemophilus influenzae, Staphylococcus aureus]; Tü3010 [Haemophilus influenzae, Staphylococcus aureus]
Function: physiological function (fatty acid synthesis type II system enzymes are essential for bacterial membrane lipid biosynthesis) [Staphylococcus aureus, Haemophilus influenzae]; physiological function (fatty acid synthesis type II system enzymes are essential for bacterial membrane lipid biosynthesis. All FASII systems have initiation and elongation condensing enzymes which can catalyze the Claisen condensation of an acyl donor and malonyl-ACP to form a beta-ketoacyl-ACP) [Enterococcus faecalis]
Application: drug development (fatty acid synthesis type II system enzymes are essential for bacterial membrane lipid biosynthesis and represent increasingly promising targets for the discovery of antibacterial agents with different mechanisms of action) [Staphylococcus aureus, Haemophilus influenzae, Enterococcus faecalis]
Names used: FASII [Staphylococcus aureus, Haemophilus influenzae, Enterococcus faecalis]; fatty acid synthesis type II [Staphylococcus aureus, Haemophilus influenzae, Enterococcus faecalis]

Bhore, S.J.; Cha, T.S.; Amelia, K.; Shah, F.H. Insights from computational analysis of full-length beta-ketoacyl-[ACP] synthase-II cDNA isolated from American and African oil palms (2014), J. Nat. Sci. Biol. Med., 5, 73-81.
Organisms: Elaeis guineensis, Elaeis oleifera
Protein: Q9M604 (var. tenera, gene KAS-II) [Elaeis guineensis]; KAS-II (C3W5I8) (gene KAS-II) [Elaeis oleifera]
Function: evolution (the enzyme protein contains conserved domains of KAS-I and II, elongating condensing enzymes, condensing enzymes superfamily, and 3-oxoacyl-[ACP] synthase II. Comparisons of Elaeis oleifera and Elaeis guineensis enzymes, overview) [Elaeis guineensis, Elaeis oleifera]; metabolism (KAS-II enzyme catalyzes the elongation of C16:0-ACP to C18:0-ACP in plastidial fatty acid biosynthesis pathway) [Elaeis oleifera]; metabolism (rate-limiting KAS-II enzyme catalyzes the elongation of C16:0-ACP to C18:0-ACP in plastidial fatty acid biosynthesis pathway) [Elaeis guineensis]; the enzyme has two active site His residues [Elaeis guineensis, Elaeis oleifera]; physiological function (the level of the C16:0 in palm oil is dependent on the palmitoyl-acyl carrier protein [ACP] thioesterase, EC 3.1.2.14, and beta-ketoacyl-[ACP] synthase-II, EC 2.3.1.179, enzymes efficiency. Palm oil obtained from Elaeis guineensis contains about 44% palmitic acid) [Elaeis guineensis]; physiological function (the level of the C16:0 in palm oil is dependent on the palmitoyl-acyl carrier protein [ACP] thioesterase, EC 3.1.2.14, and beta-ketoacyl-[ACP] synthase-II, EC 2.3.1.179, enzymes efficiency. Palm oil obtained from Elaeis oleifera contains about 25% palmitic acid) [Elaeis oleifera]
Source tissue: callus [Elaeis guineensis, Elaeis oleifera]; flower [Elaeis guineensis, Elaeis oleifera]; fruit [Elaeis guineensis, Elaeis oleifera]; leaf [Elaeis guineensis, Elaeis oleifera]; mesocarp [Elaeis guineensis, Elaeis oleifera]; root [Elaeis guineensis, Elaeis oleifera]
Variants: enzyme overexpression in a strain deficient in palmitoyl-acyl carrier protein [ACP] thioesterase, EC 3.1.2.14, for improvement of palm oil production in Elaeis guineensis [Elaeis guineensis]
Subunits: x * 59878, sequence calculation [Elaeis oleifera]; x * 60451, sequence calculation [Elaeis guineensis]; the enzyme protein contains conserved domains of KAS-I and II, elongating condensing enzymes, condensing enzymes superfamily, and 3-oxoacyl-[ACP] synthase II [Elaeis guineensis, Elaeis oleifera]
Molecular weight: 59878 Da (x * 59878, sequence calculation) [Elaeis oleifera]; 60451 Da (x * 60451, sequence calculation) [Elaeis guineensis]
pI: 8.95 (sequence calculation) [Elaeis oleifera]; 8.99 (sequence calculation) [Elaeis guineensis]
Cloning: gene KAS-II, DNA and amino acid sequence determination and analysis, phylogenetic analysis and tree, cloning and expression in Escherichia coli strain DH5alpha [Elaeis oleifera]; gene KASII, DNA and amino acid sequence determination and analysis, phylogenetic analysis and tree, cloning and expression in Escherichia coli strain DH5alpha [Elaeis guineensis]
Names used: beta-ketoacyl-[ACP] synthase-II [Elaeis guineensis, Elaeis oleifera]; KAS-II [Elaeis guineensis, Elaeis oleifera]

Aslan, S.; Hofvander, P.; Dutta, P.; Sitbon, F.; Sun, C. Transient silencing of the KASII genes is feasible in Nicotiana benthamiana for metabolic engineering of wax ester composition (2015), Sci. Rep., 5, 11213.
Organisms: Arabidopsis thaliana, Nicotiana benthamiana
Protein: KAS2 (Q9C9P4) (gene KAS2) [Arabidopsis thaliana]; gene KAS2 [Nicotiana benthamiana]
Function: malfunction (KASII inhibition does not significantly influence the wax ester and triacylglycerol levels in the plant, but the the C16/C18 ratio is significantly increased in total lipid extracts of leaf tissue when KASIIRNAi-3 is expressed with or without wax ester biosynthesis gene) [Nicotiana benthamiana]
Source tissue: leaf [Nicotiana benthamiana, Arabidopsis thaliana]
Variants: transient silencing of the KASII genes in Nicotiana benthamiana for metabolic engineering of wax ester composition, simultaneous inhibition of the two KASII genes Nicotiana benthamiana is possible using three different RNAi constructs [Nicotiana benthamiana, Arabidopsis thaliana]
Cloning: gene KAS2, bothKASII genes are simultaneously inhibited via three different RNAi constructs, quantitative real-time PCR enzyme expression analysis [Nicotiana benthamiana]; gene KAS2, transient expression in Nicotiana bethaminana, in which both KASII genes are simultaneously inhibited via three different RNAi constructs, using Agrobacterium tumefaciens transfection method [Arabidopsis thaliana]
Names used: beta-ketoacyl-ACP synthase II [Nicotiana benthamiana, Arabidopsis thaliana]; KASII [Nicotiana benthamiana, Arabidopsis thaliana]

Nanson, J.D.; Himiari, Z.; Swarbrick, C.M.; Forwood, J.K. Structural characterisation of the beta-ketoacyl-acyl carrier protein synthases, FabF and FabH, of Yersinia pestis (2015), Sci. Rep., 5, 14797.
Organisms: Yersinia pestis
Protein: Q7CJ22 (gene fabF)
Reaction and mechanism: a (Z)-hexadec-9-enoyl-[acyl-carrier protein] + a malonyl-[acyl-carrier protein] = a (Z)-3-oxooctadec-11-enoyl-[acyl-carrier protein] + CO2 + an [acyl-carrier protein] (two-stage mechanism, driven by a dipole moment, the active site cysteine, Cys164 in YpFabF attacks the acyl group of a fatty acyl donor, transferring the acyl group to the enzyme. The bound fatty acyl donor molecule is displaced, and the receiving molecule or fatty acyl thioester to be elongated binds, initiating the transfer of the acyl group from the condensing enzyme to the recipient. The remaining residues of the catalytic triad, His304 and His341, are thought to stabilise the fatty acyl intermediate during transition states)
Substrates and products: enzyme substrate specificity, overview
Inhibitors (-): cerulenin; inhibitor interaction with the active site, structure analysis, docking study, overview; platencin; platensimycin; thiolactomycin
Function: metabolism (the beta-ketoacyl-acyl carrier protein (ACP) synthases, FabB, FabF, and FabH, catalyse the Claisen condensation of fatty acyl-thioesters and malonyl-ACP to form a 3-oxoacyl-ACP intermediate elongated by two carbon atoms. The initial cycle of elongation is catalysed by FabH, involving condensation of malonyl-ACP and acetyl-CoA, while subsequent cycles of elongation are performed by FabB or FabF); enzyme structure and active site architecture, comparison with FabH, EC 2.3.1.180. Substrate binding is controlled by residue Phe401
Subunits: dimer (the YpFabF monomer contains 13 alpha-helices and 14 beta-strands, the core motif of YpFabF contains a characteristic thiolase fold, dimer interface structure, structure comparison with FabH, EC 2.3.1.180)
Crystal structure: purified recombinant enzyme, hanging drop vapour diffusion technique, mixing of 0.0015 ml of 21 mg/ml protein solution with an equal amount of reservoir solution, containing 0.2 M lithium chloride, 0.1 M HEPES sodium salt pH 7.0, and 24% PEG 6000, and equilibration against 0.3 ml of reservoir solution, 13°C, X-ray diffraction structure determination and analysis at 2.7 A resolution, molecular replacement using the enzyme structure of Escherichia coli, PDB ID 1KAS, as search model
Cloning: gene fabF, recombinant expression of N-terminally His6-tagged enzyme with a TEV protease cleavage site in Escherichia coli strain BL21(DE3) pLysS
Purification: recombinant N-terminally His6-tagged enzyme from Escherichia coli strain BL21(DE3) pLysS by nickel affinty chromatography, tag cleavage by TEV protease, gel filtration, and ultrafiltration to over 90% purity
Application: drug development (the enzyme is a promising target for the development of therapeutic agents)
Names used: beta-ketoacyl-acyl carrier protein synthase II; FabF

Mojica, S.A.; Salin, O.; Bastidas, R.J.; Sunduru, N.; Hedenstroem, M.; Andersson, C.D.; Nunez-Otero, C.; Engstroem, P.; Valdivia, R.H.; Elofsson, M.; Gylfe, A. N-acylated derivatives of sulfamethoxazole block chlamydia fatty acid synthesis and interact with FabF (2017), Antimicrob. Agents Chemother., 61, e00716-17 .
Organisms: Chlamydia trachomatis, Chlamydia trachomatis 434/Bu
Protein: A0A0H3MGB3 [Chlamydia trachomatis, Chlamydia trachomatis 434/Bu]
Natural substrates and products: a (Z)-hexadec-9-enoyl-[acyl-carrier protein] + a malonyl-[acyl-carrier protein] -> a (Z)-3-oxooctadeca-11-enoyl-[acyl-carrier protein] + CO2 + an [acyl-carrier protein] [Chlamydia trachomatis, Chlamydia trachomatis 434/Bu]
Inhibitors (-): (2E)-3-(3-chlorophenyl)-N-[4-[(5-methyl-1,2-oxazol-3-yl)sulfamoyl]phenyl]prop-2-enamide (ME0619) [Chlamydia trachomatis]; 3,6-dichloro-N-[4-[(5-methyl-1,2-oxazol-3-yl)sulfamoyl]phenyl]-1-benzothiophene-2-carboxamide (ME0640) [Chlamydia trachomatis]; 3,6-dichloro-N-[5-[(5-methyl-1,2-oxazol-3-yl)sulfamoyl]pyridin-2-yl]-1-benzothiophene-2-carboxamide (ME0518) [Chlamydia trachomatis]; cerulenin [Chlamydia trachomatis]; not inhibited by triclosan [Chlamydia trachomatis]; platensimycin [Chlamydia trachomatis]
Variants: E122K (the mutant is less inhibited by cerulenin and platensimycin compared to the wild type enzyme and is resistant towards inhibition by acylated sulfonamides) [Chlamydia trachomatis]; G200S (the mutant is resistant towards inhibition by acylated sulfonamides) [Chlamydia trachomatis]
Stability: acylated sulfonamides ME0640 (0.5 mM), ME0518 (1 mM) and ME0619 (4 mM) protect the recombinant enzyme from proteolysis [Chlamydia trachomatis]
Cloning: expressed in Escherichia coli cells lacking FabF [Chlamydia trachomatis]
Purification: Ni-NTA agarose column chromatography and HiLoad GF200 gel filtration [Chlamydia trachomatis]
Names used: 3-oxoacyl-(acylcarrier protein) synthase II [Chlamydia trachomatis]; FabF [Chlamydia trachomatis]

Morvan, C.; Halpern, D.; Kenanian, G.; Pathania, A.; Anba-Mondoloni, J.; Lamberet, G.; Gruss, A.; Gloux, K. The Staphylococcus aureus FASII bypass escape route from FASII inhibitors (2017), Biochimie, 141, 40-46 .
Organisms: Staphylococcus aureus
Inhibitors (-): BABX; cerulenin; fasamycin A; fasamycin B; phomallenic acid C; platensimycin; thiolactomycin; thiotetromycin
Names used: B-ketoacyl-ACP synthase II; FabF

Sabbagh, G.; Berakdar, N. Molecular docking study of flavonoid compounds as inhibitors of beta-ketoacyl acyl carrier protein synthase II (KAS II) of Pseudomonas aeruginosa (2016), Int. J. Pharm. Pharm. Sci., 8, 52-61 .
Organisms: Pseudomonas aeruginosa, Pseudomonas aeruginosa ATCC 15692
Protein: fabF1 (G3XDA2) [Pseudomonas aeruginosa, Pseudomonas aeruginosa ATCC 15692]
Natural substrates and products: a (Z)-hexadec-9-enoyl-[acyl-carrier protein] + a malonyl-[acyl-carrier protein] -> a (Z)-3-oxooctadeca-11-enoyl-[acyl-carrier protein] + CO2 + an [acyl-carrier protein] [Pseudomonas aeruginosa, Pseudomonas aeruginosa ATCC 15692]
Inhibitors (-): 3-benzamido-2-hydroxybenzoic acid [Pseudomonas aeruginosa]; casticin (i.e. 5-hydroxy-2-(3-hydroxy-4-methoxyphenyl)-3,6,7-trimethoxy-4H-chromen-4-one) [Pseudomonas aeruginosa]
Names used: beta-ketoacyl acyl carrier protein synthase II [Pseudomonas aeruginosa]; FabF [Pseudomonas aeruginosa]; KAS II [Pseudomonas aeruginosa]

Li, M.; Meng, Q.; Fu, H.; Luo, Q.; Gao, H. Suppression of fabB mutation by fabF1 is mediated by transcription read-through in Shewanella oneidensis (2016), J. Bacteriol., 198, 3060-3069 .
Organisms: Shewanella oneidensis, Shewanella oneidensis ATCC 700550
Natural substrates and products: a (Z)-hexadec-9-enoyl-[acyl-carrier protein] + a malonyl-[acyl-carrier protein] -> a (Z)-3-oxooctadeca-11-enoyl-[acyl-carrier protein] + CO2 + an [acyl-carrier protein] [Shewanella oneidensis, Shewanella oneidensis ATCC 700550]
Substrates and products: enzyme forms FabF1 and FabB are functionally overlapping but not identical. FabF1 is largely a functional replacement for FabB but differs from the latter in that it does not have a severe detrimental impact on physiology [Shewanella oneidensis, Shewanella oneidensis ATCC 700550]
Names used: 3-ketoacyl acyl synthase II [Shewanella oneidensis]; FabB [Shewanella oneidensis]; FabF1 [Shewanella oneidensis]

Cao, W.; Ma, W.; Zhang, B.; Wang, X.; Chen, K.; Li, Y.; Ouyang, P. Improved pinocembrin production in Escherichia coli by engineering fatty acid synthesis (2016), J. Ind. Microbiol. Biotechnol., 43, 557-566 .
Organisms: Escherichia coli
Protein: fabF (P0AAI5)
Natural substrates and products: a (Z)-hexadec-9-enoyl-[acyl-carrier protein] + a malonyl-[acyl-carrier protein] -> a (Z)-3-oxooctadeca-11-enoyl-[acyl-carrier protein] + CO2 + an [acyl-carrier protein]
Inhibitors (-): cerulenin
Function: metabolism (enzyme overexpression increases pinocembrin production in recombinant Escherichia coli)
Subunits: x * 43000, SDS-PAGE
Cloning: expressed in Escherichia coli BL21(DE3) cells
Names used: beta-ketoacyl-ACP synthase II; FabF

Li, K.; Li, L.; Xu, Y. Crystal structure determination of a chimeric FabF by XRD (2017), Nucl. Sci. Tech., 28, 123 .
Organisms: Streptomyces albus, Streptomyces albus J1074, Streptomyces platensis
Natural substrates and products: a (Z)-hexadec-9-enoyl-[acyl-carrier protein] + a malonyl-[acyl-carrier protein] -> a (Z)-3-oxooctadeca-11-enoyl-[acyl-carrier protein] + CO2 + an [acyl-carrier protein] [Streptomyces albus, Streptomyces platensis, Streptomyces albus J1074]
Inhibitors (-): not inhibited by platensimycin [Streptomyces albus, Streptomyces platensis]
Subunits: x * 50000, chimeric protein js200-FabF, SDS-PAGE [Streptomyces albus, Streptomyces platensis]
Crystal structure: sitting drop vapor diffusion method, using either 0.1 M sodium chloride, 0.1 M bicine pH 9.0, 20% (w/v) PEG MME 550 or 0.1 M HEPES pH 7.5, 12% (w/v) PEG 3350 or 0.1 M Bis-Tris pH 5.5, 25% (w/v) PEG 3350, 0.2 M ammonium sulfate [Streptomyces albus, Streptomyces platensis]
Cloning: chimeric protein js200-FabF (the first 200 amino residues from the N-terminal of Streptomyces albus FabF and the last 200 residues from the C-terminal of Streptomyces platensis FabF are combined) is expressed in Escherichia coli BL21(DE3) cells [Streptomyces albus, Streptomyces platensis]
Purification: Ni-NTA Sepharose column chromatography and Superdex S200 gel filtration [Streptomyces albus, Streptomyces platensis]
Names used: beta-ketoacyl-acyl-carrier-protein synthase II [Streptomyces albus, Streptomyces platensis]; FabF [Streptomyces albus, Streptomyces platensis]; KAS II [Streptomyces albus, Streptomyces platensis]